Enzyme: TPK3
Species: Saccharomyces cerevisiae
Database: iPTMnet
Note: the organism is that of the substrates

Substrates (phosphorylation sites) (10):
- YER079W (uncharacterized protein): S189 (PhosphoGRID); S192 (PhosphoGRID); PMID 17563356, 18407956, 19779198, 21177495
- IGD1 (Igd1p): S95 (PhosphoGRID); PMID 19779198, 21177495
- PTM1 (Ptm1p): S518 (PhosphoGRID); S520 (PhosphoGRID); PMID 21177495
- YAR009C (truncated gag-pol fusion protein): S397 (PhosphoGRID); S405 (PhosphoGRID); T403 (PhosphoGRID); PMID 17330950, 19684113, 19779198, 21177495
- YMR045C (gag-pol fusion protein): S60 (PhosphoGRID); S61 (PhosphoGRID); S71 (PhosphoGRID); PMID 17330950, 21177495, 19779198
- YGR130C (uncharacterized protein): S343 (PhosphoGRID); PMID 17330950, 21177495
- AKR1 (palmitoyltransferase AKR1): S57 (PhosphoGRID); PMID 17330950, 17563356, 18407956, 19684113, 19779198, 21126336, 21177495
- YBL005W-A (gag protein): S71 (PhosphoGRID); PMID 17330950, 18407956, 21177495
- TGL1 (sterol esterase): S492 (PhosphoGRID); PMID 17563356, 18407956, 19779198, 20702584, 21177495
- SUR7 (Sur7p): S261 (PhosphoGRID); PMID 21177495
